Transcription factor: TCF3 (transcription factor 3)
Organism: Homo sapiens
Source: CollecTRI
Content: signed transcription factor to target gene interactions collected from curated and text-mined resources

Activated targets (35):
- IL7R (interleukin 7 receptor): ExTRI, GEREDB; PMID 18958875, 9705952
- FN1 (fibronectin 1): ExTRI, NTNU curated; PMID 17551956
- POU2F2 (POU class 2 homeobox 2): Pavlidis2021; PMID 1714414
- FOXO1 (forkhead box O1): Pavlidis2021; PMID 21972416
- CCND2 (cyclin D2): ExTRI, NTNU curated; PMID 11509675
- TLE2 (TLE family member 2, transcriptional corepressor): GEREDB; PMID 11486032
- ID3 (inhibitor of DNA binding 3): ExTRI, NTNU curated; PMID 22564737
- MYC (MYC proto-oncogene, bHLH transcription factor): NTNU curated, TRRUST; PMID 21788410, 22384858, 22564737
- SEMA3F (semaphorin 3F): ExTRI, GEREDB; PMID 20388805
- CKM (creatine kinase, M-type): ExTRI, GEREDB; PMID 12493738, 18211587
- RAG1 (recombination activating 1): Pavlidis2021, TRRUST; PMID 1714414, 21655267
- TLE6 (TLE family member 6, subcortical maternal complex member): ExTRI, GEREDB; PMID 11486032
- FGF10 (fibroblast growth factor 10): ExTRI, NTNU curated; PMID 22972545
- ID1 (inhibitor of DNA binding 1): ExTRI, NTNU curated; PMID 17490644, 22564737
- CNN1 (calponin 1): NTNU curated; PMID 17551956
- NDRG1 (N-myc downstream regulated 1): ExTRI, NTNU curated; PMID 11237058
- PAX5 (paired box 5): ExTRI, GEREDB; PMID 12477815, 15030778, 18538592, 8639790
- CDKN2A (cyclin dependent kinase inhibitor 2A): ExTRI, HTRI, NTNU curated; PMID 15138269, 20194619
- CD79A (CD79a molecule): ExTRI, GOA; PMID 11994467, 12446773, 15361869
- FOXP3 (forkhead box P3): ExTRI, IntAct, NTNU curated; PMID 21131965
- CR1 (complement C3b/C4b receptor 1 (Knops blood group)): GEREDB; PMID 16428437
- NOTCH1 (notch receptor 1): ExTRI, GEREDB, SIGNOR; PMID 19605688, 22577461
- FGFR2 (fibroblast growth factor receptor 2): ExTRI, NTNU curated; PMID 22972545
- INSM1 (INSM transcriptional repressor 1): ExTRI, NTNU curated, Pavlidis2021; PMID 12890672, 17300785
- IGLL1 (immunoglobulin lambda like polypeptide 1): ExTRI, GEREDB; PMID 10779354, 12748286, 19752184, 9252117
- NR0B2 (nuclear receptor subfamily 0 group B member 2): ExTRI, NTNU curated, Pavlidis2021; PMID 14627819
- RAG2 (recombination activating 2): ExTRI, Pavlidis2021; PMID 12415115, 21655267
- CCND3 (cyclin D3): ExTRI, NTNU curated, Pavlidis2021; PMID 11509675, 15367695, 19734904
- COL1A2 (collagen type I alpha 2 chain): TFactS; PMID 19828133
- TAGLN (transgelin): ExTRI, NTNU curated; PMID 17551956
- AICDA (activation induced cytidine deaminase): GEREDB, TRRUST; PMID 16785535, 18203819
- CCN2 (cellular communication network factor 2): ExTRI, NTNU curated; PMID 17551956
- CDKN1A (cyclin dependent kinase inhibitor 1A): ExTRI, NTNU curated, Pavlidis2021, SIGNOR, TRRUST; PMID 11080812, 11585922, 12493738, 15555546, 15856770, 17617061, 18211587, 19125693, 20191379, 20503194, 22514271, 22564737 and 3 more
- BIRC5 (baculoviral IAP repeat containing 5): ExTRI, NTNU curated; PMID 19887369
- SCX (scleraxis bHLH transcription factor): GOA; PMID 18361414

Repressed targets (13):
- BBC3 (BCL2 binding component 3): SIGNOR, TRRUST; PMID 23684607
- CD5 (CD5 molecule): ExTRI, GEREDB, Pavlidis2021; PMID 15001710
- CDH1 (cadherin 1): ExTRI, NTNU curated, Pavlidis2021, TRRUST; PMID 11309385, 12508111, 16273209, 17490644, 20053763, 23555842
- CDK6 (cyclin dependent kinase 6): TRRUST; PMID 21788410
- ESRRB (estrogen related receptor beta): GEREDB; PMID 18483421
- EXO1 (exonuclease 1): ExTRI, TRRUST; PMID 19698732
- LTA (lymphotoxin alpha): CytReg; PMID 15052269
- NANOG (Nanog homeobox): ExTRI, NTNU curated; PMID 16894029
- POU5F1 (POU class 5 homeobox 1): ExTRI, NTNU curated, TRRUST; PMID 18467660, 21725619
- TBX3 (T-box transcription factor 3): GEREDB; PMID 18483421
- TCL1A (TCL1 family AKT coactivator A): GEREDB; PMID 18483421
- VPREB1 (V-set pre-B cell surrogate light chain 1): ExTRI, Pavlidis2021; PMID 11994467, 9252117
- YAP1 (Yes1 associated transcriptional regulator): ExTRI, NTNU curated; PMID 24369055

Targets with no sign in the literature, counted as activated by default (82):
- LHCGR (luteinizing hormone/choriogonadotropin receptor): ExTRI; PMID 23754802
- GRIA1 (glutamate ionotropic receptor AMPA type subunit 1): ExTRI; PMID 22302822
- RHOA (ras homolog family member A): ExTRI; PMID 20388805
- RANGAP1 (Ran GTPase activating protein 1): ExTRI; PMID 9315646
- WNT16 (Wnt family member 16): ExTRI; PMID 10500199
- SP3 (Sp3 transcription factor): ExTRI; PMID 15118068
- STXBP1 (syntaxin binding protein 1): ExTRI; PMID 2972842
- ZFP36 (ZFP36 zinc finger CCCH-type): ExTRI; PMID 20219523
- PCSK1 (proprotein convertase subtilisin/kexin type 1): ExTRI; PMID 22564737
- KISS1 (KiSS-1 metastasis suppressor): ExTRI; PMID 21771727
- NTRK2 (neurotrophic receptor tyrosine kinase 2): ExTRI; PMID 19801649
- SMARCC1 (SWI/SNF related BAF chromatin remodeling complex subunit C1): ExTRI; PMID 15016815
- FCER2 (Fc epsilon receptor II): Pavlidis2021; PMID 17513763
- MYOG (myogenin): GEREDB; PMID 15322112
- EMC7 (ER membrane protein complex subunit 7): ExTRI; PMID 10364357
- LITAF (lipopolysaccharide induced TNF factor): ExTRI; PMID 9632777
- PRKACA (protein kinase cAMP-activated catalytic subunit alpha): ExTRI; PMID 7592695
- CDH5 (cadherin 5): ExTRI; PMID 17242194
- PVR (PVR cell adhesion molecule): ExTRI; PMID 2157873, 2960975
- ALX3 (ALX homeobox 3): ExTRI; PMID 23181698
- CDKN1C (cyclin dependent kinase inhibitor 1C): ExTRI, NTNU curated; PMID 16705184
- TCF3 (transcription factor 3): ExTRI; PMID 1322293, 15037012, 18467660, 18727914, 21857655, 22972545, 2960975, 3864995, 9584174
- JAK2 (Janus kinase 2): ExTRI; PMID 21119685
- ACHE (acetylcholinesterase (Yt blood group)): ExTRI; PMID 12748286, 15826912
- GCG (glucagon): ExTRI, GEREDB; PMID 9685329
- TFPT (TCF3 fusion partner): ExTRI; PMID 11700047
- FGFR1 (fibroblast growth factor receptor 1): ExTRI; PMID 23658527
- CR2 (complement C3d receptor 2): DoRothEA-A, HTRI, SIGNOR, TRRUST; PMID 11739509
- TRIB2 (tribbles pseudokinase 2): ExTRI, NTNU curated; PMID 22897851
- DTX1 (deltex E3 ubiquitin ligase 1): ExTRI; PMID 16990763
- SULT2A1 (sulfotransferase family 2A member 1): ExTRI; PMID 15826912
- APOE (apolipoprotein E): ExTRI; PMID 12095653
- CISH (cytokine inducible SH2 containing protein): ExTRI; PMID 3864995
- LEFTY1 (left-right determination factor 1): Pavlidis2021; PMID 21828274
- UNG (uracil DNA glycosylase): ExTRI; PMID 24747958
- DSCR4 (Down syndrome critical region 4): ExTRI; PMID 18086574
- CD19 (CD19 molecule): ExTRI; PMID 19428458
- VDR (vitamin D receptor): ExTRI; PMID 19502595
- CDKN1B (cyclin dependent kinase inhibitor 1B): ExTRI; PMID 19451188, 20191379
- GYPA (glycophorin A (MNS blood group)): ExTRI; PMID 14749362
- MAP3K13 (mitogen-activated protein kinase kinase kinase 13): ExTRI; PMID 19801649
- SNAI1 (snail family transcriptional repressor 1): ExTRI, NTNU curated; PMID 23424071
- CD79B (CD79b molecule): ExTRI; PMID 11994467
- SCT (secretin): HTRI; PMID 15118068
- STMN1 (stathmin 1): ExTRI; PMID 8409938
- YWHAG (tyrosine 3-monooxygenase/tryptophan 5-monooxygenase activation protein gamma): ExTRI; PMID 23851690
- NFE2 (nuclear factor, erythroid 2): NTNU curated; PMID 16763211
- PREB (prolactin regulatory element binding): ExTRI; PMID 10500199, 11994467
- NFKBIL1 (NFKB inhibitor like 1): HTRI; PMID 15473256
- EBF1 (EBF transcription factor 1): ExTRI, GEREDB; PMID 12077253, 17101802, 20207529
- HPN (hepsin): NTNU curated; PMID 10411637
- INS-IGF2 (INS-IGF2 readthrough): ExTRI; PMID 15862113
- CDKN2B (cyclin dependent kinase inhibitor 2B): ExTRI; PMID 19451188, 20194619
- HSPA4 (heat shock protein family A (Hsp70) member 4): ExTRI; PMID 9632777
- INS (insulin): ExTRI, NTNU curated, TRRUST; PMID 10567574, 10636926, 11756538, 15862113, 15885879, 16055439, 16099819, 16825292, 7708065, 8552091, 8754784, 9328343 and 3 more
- CD8A (CD8 subunit alpha): ExTRI; PMID 23536629
- DLD (dihydrolipoamide dehydrogenase): ExTRI; PMID 15826912
- IL5RA (interleukin 5 receptor subunit alpha): TRRUST; PMID 19231596
- FPGS (folylpolyglutamate synthase): ExTRI; PMID 20538338
- ACTA2 (actin alpha 2, smooth muscle): ExTRI; PMID 17551956
- ID2 (inhibitor of DNA binding 2): ExTRI; PMID 23536629
- GFI1B (growth factor independent 1B transcriptional repressor): ExTRI; PMID 17272506
- HTR2A (5-hydroxytryptamine receptor 2A): ExTRI; PMID 20941551
- IL2RG (interleukin 2 receptor subunit gamma): ExTRI; PMID 2972842
- LMO2 (LIM domain only 2): ExTRI; PMID 20519628
- CD38 (CD38 molecule): ExTRI, HTRI, NTNU curated; PMID 21212793, 21551245
- SP1 (Sp1 transcription factor): ExTRI; PMID 16951349
- JCHAIN (joining chain of multimeric IgA and IgM): ExTRI; PMID 19467243
- ABCB1 (ATP binding cassette subfamily B member 1): ExTRI; PMID 16206189
- OIT3 (oncoprotein induced transcript 3): ExTRI; PMID 19399691
- SLC4A2 (solute carrier family 4 member 2): ExTRI; PMID 23121767
- PDX1 (pancreatic and duodenal homeobox 1): ExTRI; PMID 12970316
- PTCRA (pre T cell antigen receptor alpha): ExTRI, GEREDB; PMID 11490000, 11870636, 12566462, 17050604
- CD4 (CD4 molecule): ExTRI, NTNU curated, TRRUST; PMID 17486074, 8355705
- SPMAP2 (sperm microtubule associated protein 2): ExTRI; PMID 11509675
- BAG6 (BAG cochaperone 6): ExTRI; PMID 23851690
- PCSK6 (proprotein convertase subtilisin/kexin type 6): ExTRI; PMID 11736660
- ADIPOQ (adiponectin, C1Q and collagen domain containing): ExTRI; PMID 18669923
- ME3 (malic enzyme 3): ExTRI; PMID 23658527
- MAP3K10 (mitogen-activated protein kinase kinase kinase 10): ExTRI; PMID 19801649
- TNF (tumor necrosis factor): ExTRI; PMID 17617061
- TAL1 (TAL bHLH transcription factor 1, erythroid differentiation factor): ExTRI; PMID 8016095
